Relations of Homo sapiens CD200R1L-AS1 in Comparative Toxicogenomics Database, through Pathway Commons

CD200R1L-AS1 is affected by sodium arsenite [PMID 34032870].